Organism: Wolbachia pipientis wMel

Member: Beta-ketoacyl-[acyl-carrier-protein] synthase III, gene fabH (WD_0985), UniProt Q73GG9, EC 2.3.1.180
  malonyl-[ACP] + acetyl-CoA + H(+) = 3-oxobutanoyl-[ACP] + CO2 + CoA [RHEA:12080]
  Location: Cytoplasm
  Evidence for the pathway: by sequence model

Pathway: fatty acid biosynthesis (lipid metabolism) in Wolbachia pipientis wMel.
